Organism: Homo sapiens

Complexes listed under this subunit:
[this subunit] x2 [PDB; PDB:6t3j, PDB:6nhy, PDB:8dpx, PDB:2h9g, PDB:6nhw, PDB:1za3]
TRIAL-DR5 complex: [this subunit] x3, TNFSF10 x3 [CORUM, PDB; PMID 27542249; PDB:1du3, PDB:1d0g, PDB:1d4v, PDB:4n90]

Subunit: TNFRSF10B